Curated chemical-gene interactions, Comparative Toxicogenomics Database
Organism: Sus scrofa

Interactions in context:
- the compound inhibits the reaction [Cocaine results in increased expression of EDN1 protein] (PMID 9714087)

Compound: Haloperidol (MeSH D006220)
